N-[(4E,6E,10S,12Z,14E)-6,10-dimethyl-3-oxohexadeca-4,6,12,14-tetraenoyl]-L-tyrosyl-[ACP] (cpd43059) in ModelSEED biochemistry

Formed in:
- ATP + 2 S-Adenosyl-L-methionine + Acetyl-CoA + 4 H+ + L-Tyrosine + 7 Malonyl-CoA + ACP + 8 Donor-H2 <=> 6 H2O + 8 CoA + 7 CO2 + PPi + AMP + 2 S-Adenosyl-homocysteine + 8 Sulfur-Acceptors + N-[(4E,6E,10S,12Z,14E)-6,10-dimethyl-3-oxohexadeca-4,6,12,14-tetraenoyl]-L-tyrosyl-[ACP] (rxn55711)
Consumed in:
- N-[(4E,6E,10S,12Z,14E)-6,10-dimethyl-3-oxohexadeca-4,6,12,14-tetraenoyl]-L-tyrosyl-[ACP] <=> H+ + ACP + (3E,5S)-3-[(2E,4E,8S,10E,12Z)-1-hydroxy-4,8-dimethyltetradeca-2,4,10,12-tetraen-1-ylidene]-5-[(4-hydroxyphenyl)methyl]pyrrolidine-2,4-dione (rxn55712)